EC 3.2.1.200: exo-chitinase (non-reducing end) (BRENDA)
Reaction: Hydrolysis of N,N'-diacetylchitobiose from the non-reducing end of chitin and chitodextrins
Class: Hydrolases > Glycosylases > Glycosidases, i.e. enzymes that hydrolyse O- and S-glycosyl compounds
Synonyms: At4g19810, ChiA, ChiB, ChiC, chitinase B
MetaCyc pathways: chitin degradation I (archaea); chitin degradation III (Serratia)

Protein in Serratia marcescens: chiB (P11797) [Hult 2005, Hamre 2017, Koseki 2016, Sugimoto 2016, Jitonnom 2015]; studied in [Sikorski 2006]; R9WYJ0 [Gutierrez-Roman 2015, Gutierrez-Roman 2014]; chiB (Q54276) [Sorbotten 2005]
Substrates and products in Serratia marcescens: beta-chitin + H2O -> ? (product: ChiB is active from the nonreducing end to the reducing end) [Hult 2005]; processive enzyme, in which the substrate remains bound to the active cleft after successful hydrolysis and is moved along for the next hydrolysis to occur. ChiB performs on average 3.4 cleavages, for the formation of each enzyme-substrate complex. The exo-type of activity observed for ChiB during the degradation of solid crystalline chitin is due to the better accessibility of chain ends. When hydrolyzing soluble substrates, ChiB operates in a processive endo-attack mode of action [Sikorski 2006]; chitosan + H2O -> ? (product: 65% acetylated chitosan, enzyme shows a processive mode of action, moving the sugar chain two residues at a time and almost exclusively yielding oligomers with even-numbered chain lengths) [Sorbotten 2005]; ChiB is an exoenzyme which degrades the polymer chains from their nonreducing ends. The degradation of chitosan with 65% acetylated units showed biphasic kinetics: the faster phase is dominated by cleavage on the reducing side of two acetylated units (occupying subsites -2 and -1), while the slower kinetic phase reflects cleavage on the reducing side of a deacetylated and an acetylated unit (bound to subsites -2 and -1, respectively). The enzyme does not show preferences with respect to acetylation of the sugar bound in the +1 subsite. Even chitosans with low degrees of acetylation can be degraded by ChiB [Sorbotten 2005]; colloidal chitin + H2O -> N-acetylglucosamine + N,N'-diacetylchitobiose + ? (product: ChiB produces relatively large amounts of chitin monomer and dimer, but very low amounts of trimer) [Gutierrez-Roman 2014]; 4-methylumbelliferyl beta-D-N,N'-diacetylchitobioside + H2O -> ? [Sugimoto 2016]; crystalline beta-chitin + H2O -> N,N'-diacetylchitobiose + ? (the enzyme degrades the chitin from the non-reducing end) [Sugimoto 2016]; glycol chitin + H2O -> ? [Sugimoto 2016]; 4-methylumbelliferyl beta-D-N,N'-diacetylchitobioside + H2O -> 4-methylumbelliferone + beta-D-N,N'-diacetylchitobiose [Jitonnom 2015]; colloidal chitin + H2O -> ? [Jitonnom 2015]
Inhibitors (-) in Serratia marcescens: argadin [Koseki 2016]
Function in Serratia marcescens: physiological function (digestion of beta-chitin by ChiB occurs from the nonreducing end to the reducing end. Chitinases ChiA and ChiB show synergistic interactions in simultaneous degradation of beta-chitin, but not of glycol chitin) [Hult 2005]; physiological function (reactions containing both ChiB and endochitinase ChiC show significantly increased N-acetylglucosamine trimer and dimer formation, but decreased monomer formation, compared to reactions with either enzyme alone. ChiB and ChiC attack different sites and together degrade chitin more efficiently than either enzyme separately. Chitobiase and chitin binding protein in combination with ChiB and ChiC (individually or together) increase their chitinase activity) [Gutierrez-Roman 2014]
Variants in Serratia marcescens: E144Q (inactive) [Hamre 2017]; E144Q/F190A (inactive) [Hamre 2017]; E144Q/W220A (inactive) [Hamre 2017]; E144Q/W97A (inactive) [Hamre 2017]; Y240W (the mutant retains its substrate-binding ability but shows significantly decreased hydrolytic activity against crystalline beta-chitin compared to the wild type enzyme) [Sugimoto 2016]; Y240W/Y481W (the mutant retains its substrate-binding ability but shows significantly decreased hydrolytic activity against crystalline beta-chitin compared to the wild type enzyme) [Sugimoto 2016]; Y481W (the mutant retains its substrate-binding ability and shows wild type hydrolytic activity against crystalline beta-chitin) [Sugimoto 2016]; D142A (the mutation leads to almost complete loss of enzyme activity) [Jitonnom 2015]; Y214A (the mutation leads to reduced activity compared to the wild type enzyme) [Jitonnom 2015]; Y214F (the mutation leads to reduced activity compared to the wild type enzyme) [Jitonnom 2015]
Subunits in Serratia marcescens: x * 50000, SDS-PAGE [Sugimoto 2016]
Crystal structure in Serratia marcescens: ChiB comprises a catalytic (beta/alpha)8 barrel domain and a C-terminal putative chitin-binding domain. The cocrystallized chito-oligosaccharide is inserted into the catalytic cleft from the non-reducing end when digested by ChiB [Hult 2005]
Cloning in Serratia marcescens: expression in Escherichia coli [Hult 2005, Gutierrez-Roman 2014]
Application in Serratia marcescens: agriculture (when applied in combination, a mixture of purified chitinases ChiA, ChiB and ChiC shows a toxic effect similar to that of benzimidazole on ascospore germination of Mycosphaerella fijiensis, causal agent of black Sigatoka in banana) [Gutierrez-Roman 2015]
Names used in Serratia marcescens: ChiB [Hult 2005, Sorbotten 2005, Gutierrez-Roman 2014, Hamre 2017, Koseki 2016, Sugimoto 2016, Jitonnom 2015]; chitinase B [Hamre 2017, Koseki 2016, Sugimoto 2016, Jitonnom 2015]

Protein in Bacillus licheniformis: A0A0G2QUN1 [Laribi-Habchi 2015]
Substrates and products in Bacillus licheniformis: 4-nitrophenyl beta-N,N',N'', N'''-tetraacetylchitotetraoside + H2O -> ? [Laribi-Habchi 2015]; 4-nitrophenyl beta-N,N',N''-triacetylchitotrioside + H2O -> ? [Laribi-Habchi 2015]; 4-nitrophenyl beta-N,N'-diacetylchitobioside + H2O -> ? [Laribi-Habchi 2015]; chitooligosaccharide + H2O -> ? [Laribi-Habchi 2015]; chitosan + H2O -> N,N'-diacetylchitobiose + ? [Laribi-Habchi 2015]; chitotriose + H2O -> ? [Laribi-Habchi 2015]; colloidal chitin + H2O -> N,N'-diacetylchitobiose + ? [Laribi-Habchi 2015]; glycol chitin + H2O -> N,N'-diacetylchitobiose + ? [Laribi-Habchi 2015]; the enzmye preferentially hydrolyzes the second glycosidic link from the non-reducing end of (GlcNAc)n [Laribi-Habchi 2015]
Metals and ions in Bacillus licheniformis: Al3+ (5 mM, 113% of initial activity) [Laribi-Habchi 2015]; K+ (5 mM, 145% of initial activity) [Laribi-Habchi 2015]; Li+ (5 mM, 132% of initial activity) [Laribi-Habchi 2015]; Zn2+ (5 mM, 131% of initial activity) [Laribi-Habchi 2015]
Inhibitors (-) in Bacillus licheniformis: Cd2+ (5 mM, 35% residual activity) [Laribi-Habchi 2015]; dithiothreitol (2 mM, 10% residual activity) [Laribi-Habchi 2015]; Hg2+ (5 mM, complete inhibition) [Laribi-Habchi 2015]; N-ethylmaleimide (2 mM, complete inhibition) [Laribi-Habchi 2015]; p-chloromercuribenzoate (2 mM, complete inhibition) [Laribi-Habchi 2015]
KM in Bacillus licheniformis: for colloidal chitin (Km value 0.385 mg/ml, pH 4.0, 70°C) [Laribi-Habchi 2015]
kcat in Bacillus licheniformis: 5000 s-1 for colloidal chitin (pH 4.0, 70°C) [Laribi-Habchi 2015]
Subunits in Bacillus licheniformis: monomer (1 * 65193, MALDI-TOF) [Laribi-Habchi 2015]
Molecular weight in Bacillus licheniformis: 65193 Da (MALDI-TOF) [Laribi-Habchi 2015]
pH optimum in Bacillus licheniformis: 4 [Laribi-Habchi 2015]
Temperature optimum in Bacillus licheniformis: 75 °C [Laribi-Habchi 2015]
Names used in Bacillus licheniformis: ChiA 65 [Laribi-Habchi 2015]

Protein in Pyrococcus furiosus: studied in [Gao 2003]
Substrates and products in Pyrococcus furiosus: colloidal chitin + H2O -> N,N'-diacetylchitobiose + ? (the enzyme processively cleaves off chitobiose from the nonreducing end of chitin or other chitooligomers) [Gao 2003]; crab shell chitin + H2O -> N,N'-diacetylchitobiose + ? (the enzyme processively cleaves off chitobiose from the nonreducing end of chitin or other chitooligomers) [Gao 2003]; GlcNAcbeta(1->4)GlcNAcbeta(1->4)GlcNAcbeta(1->4)GlcNAc + H2O -> 2 N,N'-diacetylchitobiose (the enzyme processively cleaves off chitobiose from the nonreducing end of chitin or other chitooligomers) [Gao 2003]; GlcNAcbeta(1->4)GlcNAcbeta(1->4)GlcNAcbeta(1->4)GlcNAcbeta(1->4)GlcNAc + H2O -> N,N'-diacetylchitobiose + ? (the enzyme processively cleaves off chitobiose from the nonreducing end of chitin or other chitooligomers) [Gao 2003]; GlcNAcbeta(1->4)GlcNAcbeta(1->4)GlcNAcbeta(1->4)GlcNAcbeta(1->4)GlcNAcbeta(1->4)GlcNAc + H2O -> N,N'-diacetylchitobiose + GlcNAcbeta(1->4)GlcNAcbeta(1->4)GlcNAcbeta(1->4)GlcNAcbeta (ChiBcat hydrolyzes chitooligosaccharides (degree of polymerization = 3 to 6), yielding predominantly chitobiose. (GlcNAc)6 is processively degraded to mostly (GlcNAc)4 and (GlcNAc)2, with limited formation of (GlcNAc)3) [Gao 2003]; no activity with chitobiose and 4-nitrophenyl-N-acetylglucosamine [Gao 2003]
Inhibitors (-) in Pyrococcus furiosus: GlcNAcbeta(1->4)GlcNAcbeta(1->4)GlcNAcbeta(1->4)GlcNAc (substrate inhibition) [Gao 2003]; GlcNAcbeta(1->4)GlcNAcbeta(1->4)GlcNAcbeta(1->4)GlcNAcbeta(1->4)GlcNAc (substrate inhibition) [Gao 2003]; GlcNAcbeta(1->4)GlcNAcbeta(1->4)GlcNAcbeta(1->4)GlcNAcbeta(1->4)GlcNAcbeta(1->4)GlcNAc (substrate inhibition) [Gao 2003]
Ki in Pyrococcus furiosus: 2.15 mM for GlcNAcbeta(1->4)GlcNAcbeta(1->4)GlcNAcbeta(1->4)GlcNAcbeta(1->4)GlcNAcbeta(1->4)GlcNAc (pH 6, 95°C) [Gao 2003]; 2.56 mM for GlcNAcbeta(1->4)GlcNAcbeta(1->4)GlcNAcbeta(1->4)GlcNAcbeta(1->4)GlcNAc (pH 6, 95°C) [Gao 2003]; 5.89 mM for GlcNAcbeta(1->4)GlcNAcbeta(1->4)GlcNAcbeta(1->4)GlcNAc (pH 6, 95°C) [Gao 2003]
KM in Pyrococcus furiosus: 0.13 mM for GlcNAcbeta(1->4)GlcNAcbeta(1->4)GlcNAcbeta(1->4)GlcNAc (pH 6, 95°C) [Gao 2003]; 0.24 mM for GlcNAcbeta(1->4)GlcNAcbeta(1->4)GlcNAcbeta(1->4)GlcNAcbeta(1->4)GlcNAcbeta(1->4)GlcNAc (pH 6, 95°C) [Gao 2003]; 0.3 mM for GlcNAcbeta(1->4)GlcNAcbeta(1->4)GlcNAcbeta(1->4)GlcNAcbeta(1->4)GlcNAc (pH 6, 95°C) [Gao 2003]
kcat/KM in Pyrococcus furiosus: 8580 mM-1 s-1 for GlcNAcbeta(1->4)GlcNAcbeta(1->4)GlcNAcbeta(1->4)GlcNAcbeta(1->4)GlcNAcbeta(1->4)GlcNAc (pH 6, 95°C) [Gao 2003]; 13380 mM-1 s-1 for GlcNAcbeta(1->4)GlcNAcbeta(1->4)GlcNAcbeta(1->4)GlcNAc (pH 6, 95°C) [Gao 2003]; 13490 mM-1 s-1 for GlcNAcbeta(1->4)GlcNAcbeta(1->4)GlcNAcbeta(1->4)GlcNAcbeta(1->4)GlcNAc (pH 6, 95°C) [Gao 2003]
pH optimum in Pyrococcus furiosus: 6 [Gao 2003]
Temperature optimum in Pyrococcus furiosus: 95 °C (assay at) [Gao 2003]
Thermal stability in Pyrococcus furiosus: 114 °C (melting temperature) [Gao 2003]
Cloning in Pyrococcus furiosus: expression in Escherichia coli [Gao 2003]
Names used in Pyrococcus furiosus: ChiB [Gao 2003]

Protein in Aspergillus griseoaurantiacus: studied in [Shehata 2018]
Substrates and products in Aspergillus griseoaurantiacus: bean peel + H2O -> ? [Shehata 2018]; colloidal chitin + H2O -> ? (100% activity) [Shehata 2018]; high molecular weight chitin + H2O -> ? (90% activity compared to colloidal chitin) [Shehata 2018]; moderate molecular weight chitin + H2O -> ? (40% activity compared to colloidal chitin) [Shehata 2018]; no activity with low molecular weight chitin. The enzyme is not active on rice bran, rice straw, corn stalks, corn leaves and bagasse [Shehata 2018]; potato shell + H2O -> ? [Shehata 2018]
Metals and ions in Aspergillus griseoaurantiacus: Ca2+ (120% activity at 1 mM) [Shehata 2018]; Mn2+ (150% activity at 1 mM) [Shehata 2018]; Zn2+ (141.8% activity at 1 mM) [Shehata 2018]
Inhibitors (-) in Aspergillus griseoaurantiacus: Ba2+ (63.52% residual activity at 1 mM) [Shehata 2018]; Cu2+ (complete inhibition at 1 mM) [Shehata 2018]; Fe2+ (complete inhibition at 1 mM) [Shehata 2018]; K+ (10% residual activity at 1 mM) [Shehata 2018]; Mg2+ (95% residual activity at 1 mM) [Shehata 2018]; Na+ (15% residual activity at 1 mM) [Shehata 2018]
Specific activity in Aspergillus griseoaurantiacus: 7.47 µmol/min/mg (culture filtrate, at pH 4.5 and 40°C) [Shehata 2018]; 93.75 µmol/min/mg (after 12.55fold purification, at pH 4.5 and 40°C) [Shehata 2018]
Subunits in Aspergillus griseoaurantiacus: x * 130000, SDS-PAGE [Shehata 2018]
pH optimum in Aspergillus griseoaurantiacus: 4.5 [Shehata 2018]
Temperature optimum in Aspergillus griseoaurantiacus: 40 °C [Shehata 2018]
Thermal stability in Aspergillus griseoaurantiacus: 40-60 °C (the enzyme is stable at 40°C for 15 min. The enzyme loses 40% of its activity when heated at 60°C for 60 min) [Shehata 2018]

Protein in Thermobifida fusca: Q47RL1 [Gaber 2016]
Substrates and products in Thermobifida fusca: alpha-chitin + H2O -> ? [Gaber 2016]; beta-chitin + H2O -> ? [Gaber 2016]; colloidal chitin + H2O -> ? (minimal activity) [Gaber 2016]; no activity with N,N',N''-triacetylchitotriose [Gaber 2016]; N,N',N'',N''',N'''',N'''''-hexaacetylchitohexaose + H2O -> N,N',N''-triacetylchitotriose + N,N'-diacetylchitobiose + N,N',N'',N'''-tetraacetylchitotetraose [Gaber 2016]; N,N',N'',N''',N''''-pentaacetylchitopentaose + H2O -> N,N'-diacetylchitobiose + N,N',N''-triacetylchitotriose [Gaber 2016]; N,N',N'',N'''-tetraacetylchitotetraose + H2O -> 2 N,N'-diacetylchitobiose [Gaber 2016]
Inhibitors (-) in Thermobifida fusca: colloidal chitin (substrate inhibition) [Gaber 2016]
Subunits in Thermobifida fusca: x * 50000, SDS-PAGE [Gaber 2016]; x * 46300, calculated from amino acid sequence [Gaber 2016]
pH optimum in Thermobifida fusca: 6.5-7 [Gaber 2016]
pH range in Thermobifida fusca: 6-7.8 (the enzyme displays more than 50% of maximum activity in the pH range of 6.0 to 7.8, with a peak between 6.5 and 7.0) [Gaber 2016]
Temperature optimum in Thermobifida fusca: 40-45 °C [Gaber 2016]
Thermal stability in Thermobifida fusca: 57.5 °C (melting temperature) [Gaber 2016]
Cloning in Thermobifida fusca: expressed in Escherichia coli BL21(DE3) cells [Gaber 2016]
Purification in Thermobifida fusca: Ni-NTA column chromatography and Superdex 75 gel filtration [Gaber 2016]
Names used in Thermobifida fusca: GH18 chitinase [Gaber 2016]; Tfu0868 [Gaber 2016]

Protein in Trichosanthes dioica: studied in [Kabir 2016]
Substrates and products in Trichosanthes dioica: colloidal chitin + H2O -> N-acetyl D-glucosamine + ? [Kabir 2016]
Metals and ions in Trichosanthes dioica: Mg2+ (enzyme activity increases significantly in the presence of 20 mM Mg2+) [Kabir 2016]; Mn2+ (enzyme activity increases significantly in the presence of 20 mM Mn2+) [Kabir 2016]
Inhibitors (-) in Trichosanthes dioica: Ca2+ (5% loss of activity at 20 mM) [Kabir 2016]; EDTA (15% loss of activity at 20 mM) [Kabir 2016]; Urea (20% loss of activity at 8 M) [Kabir 2016]
Function in Trichosanthes dioica: physiological function (the enzyme shows antifungal activity against Aspergillus niger and Trichoderma sp.) [Kabir 2016]
Source tissue in Trichosanthes dioica: seed [Kabir 2016]
Post-translational modification in Trichosanthes dioica: glycoprotein [Kabir 2016]
Subunits in Trichosanthes dioica: x * 39000, SDS-PAGE [Kabir 2016]
pH optimum in Trichosanthes dioica: 5-8 [Kabir 2016]
pH range in Trichosanthes dioica: 4-10 (about 50% activity at pH 4.0, 100% activity at pH 5.0-8.0, about 90% activity at pH 9.0-10.0) [Kabir 2016]
Temperature optimum in Trichosanthes dioica: 50-60 °C [Kabir 2016]
Temperature range in Trichosanthes dioica: 30-80 °C (more than 90% activity between 30 and 80°C) [Kabir 2016]
pH stability in Trichosanthes dioica: 5-10 (the enzyme remains stable after 30 min at pH 5.0-10.0, 80% activity is left after 30 min at pH 4.0 and 11.0) [Kabir 2016]
Thermal stability in Trichosanthes dioica: 90 °C (the enzyme retains 90% activity after 30 min at 90°C) [Kabir 2016]
Purification in Trichosanthes dioica: QA-cellulose column chromatography [Kabir 2016]
Names used in Trichosanthes dioica: TdsC [Kabir 2016]

Protein in Saccharophagus degradans: chi18B (Q7PC53) [Howard 2004]
Substrates and products in Saccharophagus degradans: 4-methylumbelliferyl beta-N,N',N''-triacetylchitotrioside + H2O -> methylumbelliferone + N,N',N''-triacetylchitotriose [Howard 2004]; 4-methylumbelliferyl N,N'-diacetylchitobioside + H2O -> methylumbelliferone + N,N'-diacetylchitobiose [Howard 2004]; N,N',N'',N''',N'''',N'''''-hexaacetylchitohexaose + H2O -> N,N'-diacetylchitobiose + N,N',N'',N'''-tetraacetylchitotetraose [Howard 2004]; N,N',N'',N'''-tetraacetylchitotetraose + H2O -> 2 N,N'-diacetylchitobiose (product: sole product) [Howard 2004]
Activators (+) in Saccharophagus degradans: not inhibitory or activating: Mg2+, Mn2+, Ca2+, K+, EDTA, EGTA, or 1.0 M NaCl [Howard 2004]
Inhibitors (-) in Saccharophagus degradans: Cu2+ (10 mM, 41% loss of activity) [Howard 2004]; Hg2+ (10 mM, complete loss of activity) [Howard 2004]; not inhibitory or activating: Mg2+, Mn2+, Ca2+, K+, EDTA, EGTA, or 1.0 M NaCl [Howard 2004]; Ni2+ (10 mM, 36% loss of activity) [Howard 2004]
Specific activity in Saccharophagus degradans: 5900 µmol/min/mg (substrate 4'-methylumbelliferyl-N,N',N''-triacetylchitobiose, aminoterminal catalytic domain, pH 7.5, 30°C) [Howard 2004]; 80000 µmol/min/mg (substrate 4'-methylumbelliferyl-N,N'-diacetylchitobiose, aminoterminal catalytic domain, pH 7.5, 30°C) [Howard 2004]
Function in Saccharophagus degradans: physiological function (chitinase B is predicted to contain two glycoside hydrolase family 18 (GH18) catalytic domains, both of which are catalytically active against chitin. The aminoterminal catalytic domain (GH18N) releases methylumbelliferone from 4'-methylumbelliferyl-N,N'-diacetylchitobiose and releases chitobiose from the nonreducing end of chitooligosaccharides. The C-terminal domain shows endochitinolytic activity. The domains function cooperatively to degrade chitin) [Howard 2004]
pH optimum in Saccharophagus degradans: 7.2-8 [Howard 2004]
Temperature optimum in Saccharophagus degradans: 37 °C [Howard 2004]
Temperature range in Saccharophagus degradans: 30 °C (80% of maximum activity) [Howard 2004]
Names used in Saccharophagus degradans: chitinase B [Howard 2004]

Protein in Arabidopsis thaliana: ChiC (O81862) [Ohnuma 2011]
Substrates and products in Arabidopsis thaliana: the enzyme hydrolyzes N-acetylglucosamine oligomers producing dimers from the nonreducing end of the substrates. It shows predominantly exo-splitting mode, but contains a slight endo-splitting activity and catalyzes an anomeric retention reaction. The enzyme catalyzes transglycosylation reaction in a low efficiency [Ohnuma 2011]; N,N',N'',N''',N'''',N'''''-hexaacetylchitohexaose + H2O -> N,N'-diacetylchitobiose + N,N',N'',N'''-tetraacetylchitotetraose [Ohnuma 2011]; N,N',N'',N''',N''''-pentaacetylchitopentaose + H2O -> N,N'-diacetylchitobiose + N,N',N''-triacetylchitotriose [Ohnuma 2011]; N,N',N'',N'''-tetraacetylchitotetraose + H2O -> 2 N,N'-diacetylchitobiose [Ohnuma 2011]
Expression in Arabidopsis thaliana: up-regulated (expression is induced by both biotic and abiotic stress) [Ohnuma 2011]
Post-translational modification in Arabidopsis thaliana: proteolytic modification (protein contains a signal sequence consisting of 24 amino acid residues at the N-terminus) [Ohnuma 2011]
Subunits in Arabidopsis thaliana: x * 39031, calculated, x * 30000, SDS-PAGE, mature protein [Ohnuma 2011]
Molecular weight in Arabidopsis thaliana: 30000 Da [Ohnuma 2011]
Crystal structure in Arabidopsis thaliana: to 2.0 A resolution, and docking simulation with substrate N,N',N'',N''',N''''-pentaacetylchitopentaose [Ohnuma 2011]
Cloning in Arabidopsis thaliana: expression in Escherichia coli [Ohnuma 2011]
Names used in Arabidopsis thaliana: At4g19810 [Ohnuma 2011]; ChiC [Ohnuma 2011]

Protein in Thermococcus kodakarensis: Pk-chiA (Q9UWR7) [Tanaka 2001]
Metals and ions in Thermococcus kodakarensis: KCl (0.2-1 mM, 110% of initial activity) [Tanaka 2001]; NaCl (0.2-1 mM, 110% of initial activity) [Tanaka 2001]
Function in Thermococcus kodakarensis: physiological function (the enzyme has a multidomain structure containing dual catalytic domains and triple chitin-binding domains.The N-terminal catalytic domain mainly hydrolyzes the second glycosidic bond from the nonreducing end of the oligomers, whereas the C-terminal domain randomly hydrolyzes glycosidic bonds other than the first bond from the nonreducing end. Both catalytic domains form diacetylchitobiose as a major end product and possess transglycosylation activity. The N-terminal catalytic domain exclusively liberates diacetylchitobiose, whereas reactions with the C-terminal domain lead to N-acetyl-chitooligosaccharides of various lengths. A synergistic effect is observed when chitin is degraded in the presence of both catalytic domains) [Tanaka 2001]
pH optimum in Thermococcus kodakarensis: 4.5 [Tanaka 2001]
Temperature optimum in Thermococcus kodakarensis: 85 °C [Tanaka 2001]
pH stability in Thermococcus kodakarensis: 5-9 [Tanaka 2001]
Thermal stability in Thermococcus kodakarensis: 80 °C (stable for 60 min) [Tanaka 2001]; 90 °C (half-life 5 min) [Tanaka 2001]
Names used in Thermococcus kodakarensis: ChiA [Tanaka 2001]

Protein in Aspergillus griseoaurantiacus KX010988: studied in [Shehata 2018]
Substrates and products in Aspergillus griseoaurantiacus KX010988: bean peel + H2O -> ? [Shehata 2018]; colloidal chitin + H2O -> ? (100% activity) [Shehata 2018]; high molecular weight chitin + H2O -> ? (90% activity compared to colloidal chitin) [Shehata 2018]; moderate molecular weight chitin + H2O -> ? (40% activity compared to colloidal chitin) [Shehata 2018]; no activity with low molecular weight chitin. The enzyme is not active on rice bran, rice straw, corn stalks, corn leaves and bagasse [Shehata 2018]

Protein in Serratia marcescens 2170: chiB (P11797) [Hult 2005, Sugimoto 2016]
Substrates and products in Serratia marcescens 2170: beta-chitin + H2O -> ? (product: ChiB is active from the nonreducing end to the reducing end) [Hult 2005]; 4-methylumbelliferyl beta-D-N,N'-diacetylchitobioside + H2O -> ? [Sugimoto 2016]; crystalline beta-chitin + H2O -> N,N'-diacetylchitobiose + ? (the enzyme degrades the chitin from the non-reducing end) [Sugimoto 2016]; glycol chitin + H2O -> ? [Sugimoto 2016]

Protein in Saccharophagus degradans DSM 17024: chi18B (Q7PC53) [Howard 2004]
Substrates and products in Saccharophagus degradans DSM 17024: 4-methylumbelliferyl beta-N,N',N''-triacetylchitotrioside + H2O -> methylumbelliferone + N,N',N''-triacetylchitotriose [Howard 2004]; 4-methylumbelliferyl N,N'-diacetylchitobioside + H2O -> methylumbelliferone + N,N'-diacetylchitobiose [Howard 2004]; N,N',N'',N''',N'''',N'''''-hexaacetylchitohexaose + H2O -> N,N'-diacetylchitobiose + N,N',N'',N'''-tetraacetylchitotetraose [Howard 2004]; N,N',N'',N'''-tetraacetylchitotetraose + H2O -> 2 N,N'-diacetylchitobiose (product: sole product) [Howard 2004]

Protein in Serratia liquefaciens: chiB (Q8KWS2) [Woytowich 2000]
Subunits in Serratia liquefaciens: x * 52000, calculated [Woytowich 2000]
Molecular weight in Serratia liquefaciens: 52000 Da (x * 52000, calculated) [Woytowich 2000]
Cloning in Serratia liquefaciens: the chiB gene sequence transcription and translation in Escherichia coli may be blocked by a RNA folding mechanism [Woytowich 2000]

Protein in Trichocladium griseum / Trichocladium griseum ITCC 10,360.16: studied in [Kumar 2017]
Substrates and products in Trichocladium griseum / Trichocladium griseum ITCC 10,360.16: chitin + H2O -> ? [Kumar 2017]; colloidal chitin + H2O -> N-acetyl beta-D-glucosamine + chitobiose + chitotriose [Kumar 2017]

Protein in Serratia marcescens CFFSUR-B2: R9WYJ0 [Gutierrez-Roman 2015, Gutierrez-Roman 2014]
Substrates and products in Serratia marcescens CFFSUR-B2: colloidal chitin + H2O -> N-acetylglucosamine + N,N'-diacetylchitobiose + ? (product: ChiB produces relatively large amounts of chitin monomer and dimer, but very low amounts of trimer) [Gutierrez-Roman 2014]

References:
[Tanaka 2001] Tanaka, T.; Fukui, T.; Imanaka, T. Different cleavage specificities of the dual catalytic domains in chitinase from the hyperthermophilic archaeon Thermococcus kodakaraensis KOD1 (2001), J. Biol. Chem., 276, 35629-35635.
[Ohnuma 2011] Ohnuma, T.; Numata, T.; Osawa, T.; Mizuhara, M.; Lampela, O.; Juffer, A.H.; Skriver, K.; Fukamizo, T. A class V chitinase from Arabidopsis thaliana: gene responses, enzymatic properties, and crystallographic analysis (2011), Planta, 234, 123-137.
[Gao 2003] Gao, J.; Bauer, M.W.; Shockley, K.R.; Pysz, M.A.; Kelly, R.M. Growth of hyperthermophilic archaeon Pyrococcus furiosus on chitin involves two family 18 chitinases (2003), Appl. Environ. Microbiol., 69, 3119-3128.
[Hult 2005] Hult, E.L.; Katouno, F.; Uchiyama, T.; Watanabe, T.; Sugiyama, J. Molecular directionality in crystalline beta-chitin: hydrolysis by chitinases A and B from Serratia marcescens 2170 (2005), Biochem. J., 388, 851-856.
[Sikorski 2006] Sikorski, P.; Sorbotten, A.; Horn, S.J.; Eijsink, V.G.; Varum, K.M. Serratia marcescens chitinases with tunnel-shaped substrate-binding grooves show endo activity and different degrees of processivity during enzymatic hydrolysis of chitosan (2006), Biochemistry, 45, 9566-9574.
[Gutierrez-Roman 2015] Gutierrez-Roman, M.; Holgui­n-Melendez, F.; Dunn, M.; Guillen-Navarro, K.; Huerta-Palacios, G. Antifungal activity of Serratia marcescens CFFSUR-B2 purified chitinolytic enzymes and prodigiosin against Mycosphaerella fijiensis, causal agent of black Sigatoka in banana (Musa spp.) (2015), BioControl, 60, 565-572.
[Sorbotten 2005] Sorbotten, A.; Horn, S.J.; Eijsink, V.G.; Varum, K.M. Degradation of chitosans with chitinase B from Serratia marcescens. Production of chito-oligosaccharides and insight into enzyme processivity (2005), FEBS J., 272, 538-549.
[Howard 2004] Howard, M.B.; Ekborg, N.A.; Taylor, L.E.; Weiner, R.M.; Hutcheson, S.W. Chitinase B of "Microbulbifer degradans" 2-40 contains two catalytic domains with different chitinolytic activities (2004), J. Bacteriol., 186, 1297-1303.
[Woytowich 2000] Woytowich, A.E.; Selvaraj, G.; Khachatourians, G.G. Analysis of the chiB gene of Serratia liquefaciens (2000), J. Biotechnol., 80, 277-283.
[Gutierrez-Roman 2014] Gutierrez-Roman, M.I.; Dunn, M.F.; Tinoco-Valencia, R.; Holguin-Melendez, F.; Huerta-Palacios, G.; Guillen-Navarro, K. Potentiation of the synergistic activities of chitinases ChiA, ChiB and ChiC from Serratia marcescens CFFSUR-B2 by chitobiase (Chb) and chitin binding protein (CBP) (2014), World J. Microbiol. Biotechnol., 30, 33-42.
[Hamre 2017] Hamre, A.G.; Froberg, E.E.; Eijsink, V.G.H.; Sorlie, M. Thermodynamics of tunnel formation upon substrate binding in a processive glycoside hydrolase (2017), Arch. Biochem. Biophys., 620, 35-42 .
[Koseki 2016] Koseki, J.; Gouda, H.; Hirono, S. Molecular orbital study of the formation of intramolecular hydrogen bonding of a ligand molecule in a protein aromatic hydrophobic pocket (2016), Chem. Pharm. Bull., 64, 1031-1035 .
[Sugimoto 2016] Sugimoto, H.; Nakamura, K.; Nishino, Y.; Idezawa, Y.; Fujinuma, A.; Suzuki, K.; Watanabe, T. Differences in the roles of the two surface-exposed tyrosine residues, Y240 and Y481, of Serratia marcescens chitinase B during processive degradation of crystalline chitin (2016), J. Gen. Appl. Microbiol., 61, 255-261 .
[Gaber 2016] Gaber, Y.; Mekasha, S.; Vaaje-Kolstad, G.; Eijsink, V.G.H.; Fraaije, M.W. Characterization of a chitinase from the cellulolytic actinomycete Thermobifida fusca (2016), Biochim. Biophys. Acta, 1864, 1253-1259 .
[Kumar 2017] Kumar, M.; Brar, A.; Vivekanand, V.; Pareek, N. Production of chitinase from thermophilic Humicola grisea and its application in production of bioactive chitooligosaccharides (2017), Int. J. Biol. Macromol., 104, 1641-1647 .
[Shehata 2018] Shehata, A.; Abd El Aty, A.; Darwish, D.; Abdel Wahab, W.; Mostafa, F. Purification, physicochemical and thermodynamic studies of antifungal chitinase with production of bioactive chitosan-oligosaccharide from newly isolated Aspergillus griseoaurantiacus KX010988 (2018), Int. J. Biol. Macromol., 107, 990-999 .
[Laribi-Habchi 2015] Laribi-Habchi, H.; Bouanane-Darenfed, A.; Drouiche, N.; Pauss, A.; Mameri, N. Purification, characterization, and molecular cloning of an extracellular chitinase from Bacillus licheniformis stain LHH100 isolated from wastewater samples in Algeria (2015), Int. J. Biol. Macromol., 72, 1117-1128 .
[Kabir 2016] Kabir, S.; Rahman, M.; Tasnim, S.; Karim, M.; Khatun, N.; Hasan, I.; Amin, R.; Islam, S.; Nurujjaman, M.; Kabir, A.; Sana, N.; Ozeki, Y.; Asaduzzaman, A. Purification and characterization of a novel chitinase from Trichosanthes dioica seed with antifungal activity (2016), Int. J. Biol. Macromol., 84, 62-68 .
[Jitonnom 2015] Jitonnom, J.; Sattayanon, C.; Kungwan, N.; Hannongbua, S. A DFT study of the unusual substrate-assisted mechanism of Serratia marcescens chitinase B reveals the role of solvent and mutational effect on catalysis (2015), J. Mol. Graph. Model., 56, 53-59 .